Text mining of the figure suggests these Homo sapiens genes: CDH2, CTNNB1, TEF

Caption: (A). Proposed model for mXinα localization at the adherens junction of the intercalated disc. The extracellular domains of N-cadherin molecules projecting from the plasma membrane of each cardiomyocyte form a homotypic interaction. The cytoplasmic domain of N-cadherin recruits β-catenin and α-catenin, and subsequently allows the assembly of actin thin filaments at the adherens junction. Full-length mXinα may be present at an auto-inhibited state due to the C-terminal proline-rich region, which may prevent the Xin repeats from binding to actin filaments. Once β-catenin binds to the β-catenin-binding domain on mXinα, a conformational change leads to an open state, which has a higher binding affinity of the Xin repeats to actin filaments. (B). β-catenin plays a central role in regulating Wnt signaling and the N-cadherin-mediated complex (adapted from Nelson and Nusse ). In the absence of a Wnt signal, cytoplasmic β-catenin is complexed with Axin, APC (adenomatosis polyposis coli), and GSK3β, phosphorylated, recognized by β-TrCP (an E3 ubiquitin ligase) and then targeted for degradation. In the presence of a Wnt signal, which binds to Frizzled or Arrow/LPR5/6 receptors, Dsh (Dishevelled) becomes activated and uncouples β-catenin from degradation. Accumulated, cytoplasmic β-catenin is then available to complex with the Tcf transcription factor in the nucleus and thus change target gene expression. β-catenin appears to play a central role in regulating N-cadherin-mediated adhesion and the Wnt/β-catenin signaling pathway. The mXinα protein interacts directly with β-catenin and actin filaments and subsequently, may stabilize the N-cadherin/β-catenin complex. Thus, mXinα not only is a component of the adherens junction but also is a potentially important factor that may affect the level of β-catenin available to control gene expression in cardiomyocytes.
Paper: Structure, Expression, and Function of a Novel Intercalated Disc Protein, Xin. Jim Jung-Ching Lin, et al. J Med Sci. ;25(5):215-222. PMC1458968, Fig. 4
Pathway figure: Structure, Expression, and Function of a Novel Intercalated Disc Protein, Xin
